MNXR162039: Phospholipid: diacylglycerol acyltransferase (16:0/14:0/16:0)

Reaction: 1,2-Diacyl-sn-glycerol(16:0/14:0) + Phosphatidylethanolamine(18:1(9Z)/16:0) = Triacylglycerol (16:0/14:0/16:0) + 1-Oleoylglycerophosphoethanolamine (Delta 9)
Not balanced or not checked.
Compounds:
- 1,2-Diacyl-sn-glycerol(16:0/14:0) (MNXM1091510; biggM:12dgr160140)
- Phosphatidylethanolamine(18:1(9Z)/16:0) (MNXM1093876; biggM:pe1819Z160)
- Triacylglycerol (16:0/14:0/16:0) (MNXM1094172; biggM:tag160140160)
- 1-Oleoylglycerophosphoethanolamine (Delta 9) (MNXM9584; biggM:peole_hs), C23H46NO7P, charge 0, SMILES CCCCCCCC/C=C/CCCCCCCC(=O)OCC(O)COP(=O)(O)OCCN

The same reaction in each source database:
- BiGG PLDAGAT_PALM_MYRS_PALM_PE_13_c (Phospholipid: diacylglycerol acyltransferase (16:0/14:0/16:0)): 1-Acyl-sn-glycero-3-phosphoethanolamine (n-C18:1) + Triacylglycerol (16:0/14:0/16:0) = 1,2-Diacyl-sn-glycerol(16:0/14:0) + Phosphatidylethanolamine(18:1(9Z)/16:0)
